Pathway: dimethylallyl diphosphate biosynthesis
Organism: Geobacter sp. (strain M21)

Class: Isoprenoid biosynthesis

Sub-pathway: dimethylallyl diphosphate from (2E)-4-hydroxy-3-methylbutenyl diphosphate
Step 1 of 1: 4-hydroxy-3-methylbut-2-enyl diphosphate reductase, gene ispH (GM21_0994), UniProt C6E2B3, EC 1.17.7.4
  isopentenyl diphosphate + 2 oxidized [2Fe-2S]-[ferredoxin] + H2O = (2E)-4-hydroxy-3-methylbut-2-enyl diphosphate + 2 reduced [2Fe-2S]-[ferredoxin] + 2 H(+) [RHEA:24488]
  dimethylallyl diphosphate + 2 oxidized [2Fe-2S]-[ferredoxin] + H2O = (2E)-4-hydroxy-3-methylbut-2-enyl diphosphate + 2 reduced [2Fe-2S]-[ferredoxin] + 2 H(+) [RHEA:24825]
  Cofactors: [4Fe-4S] cluster
  Evidence for the pathway: by sequence model
